5S-Hydroperoxy-18R-HEPE (cpd19446) in ModelSEED biochemistry

formula C20H29O5, charge -1, mass 350.0; SMILES CC[C@@H](O)/C=C/C=C\C/C=C\C/C=C\C=C\[C@H](CCCC(=O)[O-])OO; InChIKey JIOJPWROWDJRKM-NNQKPOSRSA-M

Synonyms: (5S)-hydroperoxy-(18R)-hydroxy-(6E,8Z,11Z,14Z,16E)-eicosapentaenoate; (5S)-hydroperoxy-(18R)-hydroxy-(6E,8Z,11Z,14Z,16E)-icosapentaenoate; (5S,18R)-18-hydroxy-5-hydroperoxyicosapentaenoate; (5S,6E,8E,11E,14E,16E,18R-5-hydroperoxy-18-hydroxyicosa-6,8,11,14,16-pentaenoate; (5S,6E,8Z,11Z,14Z,16E,18R)-5-hydroperoxy-18-hydroxyicosa-6,8,11,14,16-pentaenoate; 18(R)-hydroxy-5(S)-HpEPE(1-); 5(S)-Hp-18(R)-HEPE(1-); 5S hydro(peroxy),18R-hydroxy-eicosapentaenoate

KEGG C18176; MetaCyc CPD66-69; ChEBI 132218

Formed in:
- O2 + 18R-HEPE => 5S-Hydroperoxy-18R-HEPE (rxn43088)
Consumed in:
- 5S-Hydroperoxy-18R-HEPE + Donor-H2 <=> H2O + Resolvin E2 + Acceptor (rxn43191)
- O2 + 5S-Hydroperoxy-18R-HEPE + 2 Donor-H2 <=> 2 H2O + Resolvin E1 + 2 Acceptor (rxn45378)
- 5S-Hydroperoxy-18R-HEPE => H2O + (5S,6S)-epoxy-(18R)-hydroxy-(7E,9E,11Z,14Z,16E)-eicosapentaenoate (rxn52924)
- 2 H+ + 5S-Hydroperoxy-18R-HEPE + Donor-H2 <=> H2O + Resolvin E2 + Sulfur-Acceptors (rxn53240)
- 5S-Hydroperoxy-18R-HEPE => H2O + (7E,9E,11Z,14Z,18R,16E)-(5S,6S)-5,6-epoxyicosa-15-hydroxy-7,9,11,14,18-pentaenoate (rxn59529)